LSP1, Lsp1p (Saccharomyces cerevisiae S288c)

Lipid-related gene in the LIPID MAPS Proteome Database (LMP006893). Gene ID 856103. UniProt Q12230.

Synonyms: -
Function: Together with PIL1, main component of eisosomes, structures at the cell periphery underneath the plasma membrane that mark the site of endocytosis. Negative regulator of cell wall integrity (CWI) in unstressed cells, probably by inhibiting protein kinase PKH1/PHK2 activity and regulating their downstream CWI pathways PKC1-MAP kinase pathway and protein kinase YPK1 pathway. Activity may be regulated by the transient increase of sphingolipid long chain bases (LCBs) during heat stress
Function: Together with PIL1, main component of eisosomes, structures at the cell periphery underneath the plasma membrane that mark the site of endocytosis. Negative regulator of cell wall integrity (CWI) in unstressed cells, probably by inhibiting protein kinase PKH1/PHK2 activity and regulating their downstream CWI pathways PKC1-MAP kinase pathway and protein kinase YPK1 pathway. Activity may be regulated by the transient increase of sphingolipid long chain bases (LCBs) during heat stress. {ECO:0000269 PubMed:15016821}.
Ptm: N-glycosylated
Ptm: N-glycosylated. {ECO:0000269 PubMed:19756047}.
Ptm: Phosphorylated by PKH1 and PKH2. Phosphorylation is stimulated by sphingolipid long chain bases (LCBs). {ECO:0000269 PubMed:15016821, ECO:0000269 PubMed:15665377, ECO:0000269 PubMed:17330950, ECO:0000269 PubMed:18407956, ECO:0000269 PubMed:19779198}.
Subcellular Location: Cytoplasm, cell cortex {ECO:0000269 PubMed:14562095, ECO:0000269 PubMed:16496001}. Note=Localizes at eisosomes, structures which colocalize with sites of protein and lipid endocytosis.
Subcellular Location: Cytoplasm, cell cortex . Note=Localizes at eisosomes, structures which colocalize with sites of protein and lipid endocytosis.
GO function: lipid binding (IDA)
GO process: endocytosis (IMP); negative regulation of protein kinase activity (IMP); response to heat (IMP)
GO component: cytoplasm (IEA); eisosome (IDA)
Domains: PIL1/LSP1